# Levofloxacin (USP)
KEGG drug D00588
Also called: Levofloxacin hydrate (JP19); Levofloxacin hemihydrate; Iquix (TN); Levaquin (TN); Quixin (TN)

[Properties]
  Formula: (C18H20FN3O4)2. H2O
  Exact mass: 740.2981
  Mol weight: 740.75

[Efficacy]
  Antibacterial, Nucleic acid biosynthesis inhibitor

[Diseases]
  Inhalational anthrax
  Plague
  Uncomplicated urinary tract infections

[Targets]
  DNA gyrase
  topoisomerase IV

[Metabolism]
  Transporter: SLCO1A2

[Class]
  Antibacterial
  DG01550  Quinolone
  DG01549  Fluoroquinolone
  DG01966  Antitubercular
  Transporter substrate
  DG02857  SLCO1A2 substrate

[Products]
  LEVOFLOXACIN (A-S Medication Solutions), LEVOFLOXACIN (A-S Medication Solutions), LEVOFLOXACIN (ADVANCED RX PHARMACY OF TENNESSEE), LEVOFLOXACIN (ANI Pharmaceuticals), LEVOFLOXACIN (Advagen Pharma Limited), LEVOFLOXACIN (Advanced Rx Pharmacy of Tennessee), LEVOFLOXACIN (Advanced Rx of Tennessee), LEVOFLOXACIN (Advanced Rx of Tennessee), LEVOFLOXACIN (Asclemed USA), LEVOFLOXACIN (Aurobindo Pharma Limited), LEVOFLOXACIN (BPI LABS LLC), LEVOFLOXACIN (Baxter Healthcare Corporation), LEVOFLOXACIN (Bryant Ranch Prepack), LEVOFLOXACIN (Bryant Ranch Prepack), LEVOFLOXACIN (Bryant Ranch Prepack), LEVOFLOXACIN (Bryant Ranch Prepack), LEVOFLOXACIN (Bryant Ranch Prepack), LEVOFLOXACIN (Bryant Ranch Prepack), LEVOFLOXACIN (Camber Pharmaceuticals), LEVOFLOXACIN (Cardinal Health 107), LEVOFLOXACIN (Chartwell RX), LEVOFLOXACIN (Coupler LLC), LEVOFLOXACIN (DIRECT RX), LEVOFLOXACIN (DirectRx), LEVOFLOXACIN (Dr. Reddy's Laboratories Limited), LEVOFLOXACIN (Eugia US LLC), LEVOFLOXACIN (Eugia US LLC), LEVOFLOXACIN (Fresenius Kabi USA), LEVOFLOXACIN (Gland Pharma Limited), LEVOFLOXACIN (Gland Pharma Limited), LEVOFLOXACIN (Golden State Medical Supply), LEVOFLOXACIN (HAWAII REPACK), LEVOFLOXACIN (Hikma Pharmaceuticals USA), LEVOFLOXACIN (Hikma Pharmaceuticals USA), LEVOFLOXACIN (Hospira), LEVOFLOXACIN (Lannett Company), LEVOFLOXACIN (Lupin Pharmaceuticals), LEVOFLOXACIN (Macleods Pharmaceuticals Limited), LEVOFLOXACIN (Major Pharmaceuticals), LEVOFLOXACIN (Northwind Health Company), LEVOFLOXACIN (Northwind Health Company), LEVOFLOXACIN (Northwind Health Company), LEVOFLOXACIN (NuCare Pharmaceuticals), LEVOFLOXACIN (NuCare Pharmaceuticals), LEVOFLOXACIN (NuCare Pharmaceuticals), LEVOFLOXACIN (NuCare Pharmaceuticals), LEVOFLOXACIN (NuCare Pharmaceuticals), LEVOFLOXACIN (NuCare Pharmaceuticals), LEVOFLOXACIN (NuCare Pharmaceuticals), LEVOFLOXACIN (PD-Rx Pharmaceuticals), LEVOFLOXACIN (PD-Rx Pharmaceuticals), LEVOFLOXACIN (PD-Rx Pharmaceuticals), LEVOFLOXACIN (PD-Rx Pharmaceuticals), LEVOFLOXACIN (PD-Rx Pharmaceuticals), LEVOFLOXACIN (Preferred Pharmaceuticals), LEVOFLOXACIN (Preferred Pharmaceuticals), LEVOFLOXACIN (Preferred Pharmaceuticals), LEVOFLOXACIN (Preferred Pharmaceuticals), LEVOFLOXACIN (Proficient Rx LP), LEVOFLOXACIN (Proficient Rx LP), LEVOFLOXACIN (Proficient Rx LP), LEVOFLOXACIN (REMEDYREPACK), LEVOFLOXACIN (REMEDYREPACK), LEVOFLOXACIN (REMEDYREPACK), LEVOFLOXACIN (REMEDYREPACK), LEVOFLOXACIN (REMEDYREPACK), LEVOFLOXACIN (REMEDYREPACK), LEVOFLOXACIN (REMEDYREPACK), LEVOFLOXACIN (Redpharm Drug), LEVOFLOXACIN (Redpharm Drug), LEVOFLOXACIN (Redpharm Drug), LEVOFLOXACIN (Redpharm Drug), LEVOFLOXACIN (ST. MARY'S MEDICAL PARK PHARMACY), LEVOFLOXACIN (Sagent Pharmaceuticals), LEVOFLOXACIN (VERITYRX), LEVOFLOXACIN (Viona Pharmaceuticals), LEVOFLOXACIN (WG Critical Care), LEVOFLOXACIN (Zydus Lifesciences Limited)

[Classification]
  Anatomical Therapeutic Chemical (ATC) classification > J ANTIINFECTIVES FOR SYSTEMIC USE > J01 ANTIBACTERIALS FOR SYSTEMIC USE > J01M QUINOLONE ANTIBACTERIALS > J01MA Fluoroquinolones > J01MA12 Levofloxacin
  Anatomical Therapeutic Chemical (ATC) classification > S SENSORY ORGANS > S01 OPHTHALMOLOGICALS > S01A ANTIINFECTIVES > S01AE Fluoroquinolones > S01AE05 Levofloxacin
  USP drug classification > Antibacterials > Quinolones > Levofloxacin
  USP drug classification > Ophthalmic Agents > Ophthalmic Anti-Infectives > Antibacterials, Ophthalmic > Levofloxacin
  Therapeutic category of drugs in Japan > 1  Agents affecting nervous system and sensory organs > 13  Agents affecting sensory organs > 131  Ophthalmic agents > 1319  Others
  Therapeutic category of drugs in Japan > 1  Agents affecting nervous system and sensory organs > 13  Agents affecting sensory organs > 132  Otic and nasal agents > 1329  Others
  Therapeutic category of drugs in Japan > 6  Agents against pathologic organisms and parasites > 62  Chemotherapeutics > 624  Synthetic antibacterials > 6241  Pyridonecarboxylic acids
  Drug groups > Antibacterial > DG01550  Quinolone > DG01549  Fluoroquinolone > DG00624  Levofloxacin
  Drug groups > Antibacterial > DG01966  Antitubercular > DG00624  Levofloxacin
  Drug groups > Transporter substrate > DG02857  SLCO1A2 substrate > DG00624  Levofloxacin
  Antimicrobials > Antibacterials > Nucleic acid synthesis inhibitor > Fluoroquinolone
  Drugs listed in the Japanese Pharmacopoeia > Chemicals
  New drug approvals in Europe [br08329.html] > European public assessment reports (EPAR) authorised medicine
  Drug metabolizing enzymes and transporters [br08309.html] > Drug transporters

[Comment]
  Therapeutic category: 1319 1329 6241
  ATC code: J01MA12 S01AE05
  Chemical structure group: DG00624
  Product (DG00624): D00588<JP/US>

[Cross-references]
  CAS: 138199-71-0
  PubChem: 7847654
  ChEBI: 201823
  LigandBox: D00588
